Examples of signal transduction pathways in astroglial cells following P2Y1R activation
Pathophysiology of astroglial purinergic signalling. Heike Franke, et al. Purinergic Signal. 2012 Sep;8(3):629-657. PMC3360100, Fig. 3

Schematic illustration of examples of signal transduction pathways in astroglial cells following P2Y1R activation. Stimulation of P2Y1Rs leads to the activation of phospholipases A2 and C (PLA2, C) and protein kinase C (PKC), as well as an increase in intracellular calcium ([Ca2+]i). The activation of P2Y1Rs result in the induction of second messenger and enzyme cascades, e.g. activation of the mitogen activated protein kinase (MAPK) pathway proteins (ERK1/2), p38 MAPK, c-Jun N-terminal kinase (JNK), and PI3K/Akt activation. P2Y1R-mediated signal transducer and activator of transcription 3 (STAT3) signalling may play a role in astrocyte proliferation and reactive astrogliosis. P2Y1R activation appeared to be involved in the activation of caspase (Casp) cascades and the release of arachidonic acid and increase in prostaglandin E2 (PGE2) levels. In addition, P2Y1R activation induces the activity of transcription factors such as nuclear factor κB (NF-κB), cyclic element-binding protein (CREB) and activator protein (AP-1) (which up regulate the expression of proinflammatory genes, e.g. c-Fos, c-Jun, c-Myc). Interaction between adenosine A1 and P2Y1Rs may alter the nucleotide signalling cascades. Modulation of astrocytic P2Y1Rs by the C-terminal domain of the gap junction protein connexin-43 (Cx43) appears to be involved in release of ATP and glutamate. The present data suggest that astroglial P2Y1R stimulation is associated with neurological disorders leading to neuroinflammation, and apoptosis. The inset summarises examples of P2Y1R-mediated effects in astrocytes (artwork by courtesy of Dr. Jens Grosche)

Text mining of the figure suggests these Homo sapiens genes: AR, GDNF, STAT3, CASP9, CASP3
